A compound

Properties
* Formula: C11H13NO3
* Exact mass: 207.0895
* Mol weight: 207.23

Name of this compound: Rhexifoline
KEGG compound C09986

Cross-references
* CAS: 93915-32-3
* PubChem: 12172
* ChEBI: 8826
* KNApSAcK: C00001981
* J-GLOBAL: J866.350E
